BioModels MODEL1303260015: Smallbone2013 - Glycolysis in S.cerevisiae - Iteration 15

Organism: Saccharomyces cerevisiae

Smallbone2013 - Glycolysis in S.cerevisiae - Iteration 15
This model is described in the article:
A model of yeast glycolysis based on a consistent kinetic characterization of all its enzymes
Kieran Smallbone, Hanan L. Messiha, Kathleen M. Carroll, Catherine L. Winder, Naglis Malys, Warwick B. Dunn, Ettore Murabito, Neil Swainston, Joseph O. Dada, Farid Khan, Pınar Pir, Evangelos Simeonidis, Irena Spasić, Jill Wishart, Dieter Weichart, Neil W. Hayes, Daniel Jameson, David S. Broomhead, Stephen G. Oliver, Simon J. Gaskell, John E.G. McCarthy, Norman W. Paton, Hans V. Westerhoff, Douglas B. Kell, Pedro Mendes
FEBS Letters (in press)
Abstract:
We present an experimental and computational pipeline for the generation of kinetic models of metabolism, and demonstrate its application to glycolysis in Saccharomyces cerevisiae. Starting from an approximate mathematical model, we employ a “cycle of knowledge” strategy, identifying the steps with most control over flux. Kinetic parameters of the individual isoenzymes within these steps are measured experimentally under a standardised set of conditions. Experimental strategies are applied to establish a set of in vivo concentrations for isoenzymes and metabolites. The data are integrated into a mathematical model that is used to predict a new set of metabolite concentrations and reevaluate the control properties of the system. This bottom-up modelling study reveals that control over the metabolic network most directly involved in yeast glycolysis is more widely distributed than previously thought.

Compartments: cell (size 1) GO:0005829; extracellular (size 1) GO:0005576

Species
- ADP [cell]: initial 1.29; CHEBI:16761; KEGG C00008
- ATP [cell]: initial 4.29; CHEBI:15422; KEGG C00002
- acetaldehyde [cell]: symbol AcAld; initial 0.178141; CHEBI:15343; KEGG C00084
- 1,3-bisphosphoglycerate [cell]: symbol BPG; initial 0.000736873; CHEBI:16001; KEGG C00236
- dihydroxyacetone phosphate [cell]: symbol DHAP; initial 0.290344; CHEBI:16108; KEGG C00111
- fructose 1,6-bisphosphate [cell]: symbol F16bP; initial 1.1458; CHEBI:28013; KEGG C05378
- fructose 6-phosphate [cell]: symbol F6P; initial 0.0588603; CHEBI:16084; KEGG C05345
- glucose 1-phosphate [cell]: symbol G1P; initial 0.134812; CHEBI:16077
- glycerol 3-phosphate [cell]: symbol G3P; initial 0.0685007; CHEBI:15978; KEGG C00093
- glucose 6-phosphate [cell]: symbol G6P; initial 0.193121; CHEBI:17665; KEGG C00668
- glyceraldehyde 3-phosphate [cell]: symbol GAP; initial 0.0789728; CHEBI:29052; KEGG C00118
- glucose [cell]: symbol GLC; initial 1.57; CHEBI:4167; KEGG C00031
- NAD [cell]: initial 1.50329; CHEBI:15846; KEGG C00003
- 2-phosphoglycerate [cell]: symbol P2G; initial 0.0169345; CHEBI:17835; KEGG C00631
- 3-phosphoglycerate [cell]: symbol P3G; initial 0.117456; CHEBI:17794; KEGG C00197
- phosphoenolpyruvate [cell]: symbol PEP; initial 0.152501; CHEBI:18021; KEGG C00074
- pyruvate [cell]: symbol PYR; initial 0.527118; CHEBI:15361; KEGG C00022
- trehalose 6-phosphate [cell]: symbol T6P; initial 0.02; CHEBI:18283
- UDP [cell]: initial 0.2815; CHEBI:17659
- UTP [cell]: initial 0.6491; CHEBI:46398
- AMP [cell]: initial 0.44; fixed; CHEBI:16027; KEGG C00020
- NADH [cell]: initial 0.0867097; fixed; CHEBI:16908; KEGG C00004
- UDP glucose [cell]: symbol UDG; initial 0.467246; fixed; CHEBI:18066
- acetate [cell]: symbol ACE; initial 55.7501; fixed; CHEBI:30089
- ethanol [cell]: symbol EtOH; initial 55.4726; fixed; CHEBI:16236; KEGG C00469
- fructose 2,6-bisphosphate [cell]: symbol F26bP; initial 0.003; fixed; CHEBI:28602; KEGG C00665
- glucose [extracellular]: symbol GLCx; initial 74; fixed; CHEBI:4167; KEGG C00031
- glycerol [cell]: symbol GLY; initial 0.15; fixed; CHEBI:17754; KEGG C00116
- succinate [cell]: symbol SUC; initial 0; fixed; CHEBI:30031; KEGG C00042
- trehalose [cell]: symbol TRH; initial 0.00384697; fixed; CHEBI:16551; KEGG C01083
- ADH1 [cell]: initial 0.0409771; fixed
- ADH5 [cell]: initial 0.0010625; fixed
- CDC19 [cell]: initial 0.512098; fixed
- ENO1 [cell]: initial 0.171593; fixed
- ENO2 [cell]: initial 0.493612; fixed
- FBA1 [cell]: initial 0.334599; fixed
- GLK1 [cell]: initial 0.0112717; fixed
- GPD1 [cell]: initial 0.00170878; fixed
- GPD2 [cell]: initial 0.000198351; fixed
- GPM1 [cell]: initial 0.1825; fixed
- HOR2 [cell]: initial 0.00136837; fixed
- HXK1 [cell]: initial 0.00419519; fixed
- HXK2 [cell]: initial 0.0153328; fixed
- PDC1 [cell]: initial 0.266953; fixed
- PDC5 [cell]: initial 0.00308869; fixed
- PDC6 [cell]: initial 0.00163522; fixed
- PFK1 [cell]: initial 0.0116963; fixed
- PFK2 [cell]: initial 0.00975916; fixed
- PGI1 [cell]: initial 0.0345727; fixed
- PGK1 [cell]: initial 0.0644142; fixed
- PGM1 [cell]: initial 0.000815574; fixed; SGD S000001610; UniProt P33401 PGM1
- PGM2 [cell]: initial 0.000314672; fixed; SGD S000004711; UniProt P37012 PGM2
- PYK2 [cell]: initial 0.00151748; fixed
- RHR2 [cell]: initial 0.0127951; fixed
- TDH1 [cell]: initial 0.0877162; fixed
- TDH2 [cell]: initial 0; fixed
- TDH3 [cell]: initial 1.0511; fixed
- TPI1 [cell]: initial 0.0735895; fixed
- TPS1 [cell]: initial 0.00084812; fixed; SGD S000000330; UniProt Q00764 TPS1
- TPS2 [cell]: initial 0.000664963; fixed; SGD S000002481; UniProt P31688 TPS2
- UGP1 [cell]: initial 0.00155053; fixed; SGD S000001518; UniProt P32861 UGP1

Reactions
1. alcohol dehydrogenase [ADH1] (biochemical reaction): acetaldehyde [cell] + NADH [cell] <=> ethanol [cell] + NAD [cell]
   modifiers: ADH1 [cell] (raises the rate), acetaldehyde [cell], NADH [cell], ethanol [cell], NAD [cell]
   rate = cell * rmm_bb(AcAld, NADH, EtOH, NAD, ADH1 * kcat, Kacald, Kiacald, Knadh, Kinadh, Ketoh, Kietoh, Knad, Kinad, Keq_ADH)
   with kcat = 176 per second, Ketoh = 17 mM, Kinad = 0.92 mM, Knad = 0.17 mM, Knadh = 0.11 mM, Kinadh = 0.031 mM, Kacald = 0.4622 mM, Kiacald = 1.1 mM, Kietoh = 90 mM
   KEGG R00754, EC 1.1.1.1, GO:0004022
2. alcohol dehydrogenase [ADH5] (biochemical reaction): acetaldehyde [cell] + NADH [cell] <=> ethanol [cell] + NAD [cell]
   modifiers: ADH5 [cell], acetaldehyde [cell], NADH [cell], ethanol [cell], NAD [cell]
   rate = cell * rmm_bb(AcAld, NADH, EtOH, NAD, ADH5 * kcat, Kacald, Kiacald, Knadh, Kinadh, Ketoh, Kietoh, Knad, Kinad, Keq_ADH)
   with kcat = 0 per second, Ketoh = 17 mM, Kinad = 0.92 mM, Knad = 0.17 mM, Knadh = 0.11 mM, Kinadh = 0.031 mM, Kacald = 1.11 mM, Kiacald = 1.1 mM, Kietoh = 90 mM
   KEGG R00754, EC 1.1.1.1, GO:0004022
3. adenylate kinase (biochemical reaction): 2 ADP [cell] <=> ATP [cell] + AMP [cell]
   modifiers: ADP [cell], AMP [cell], ATP [cell]
   rate = cell * rma(ADP * ADP, AMP * ATP, k, Keq)
   with k = 0.75 per mM per second, Keq = 0.45
   EC 2.7.4.3, GO:0004017, KEGG R00127
4. ATPase (biochemical reaction): ATP [cell] => ADP [cell]
   modifier: ATP [cell]
   rate = cell * imm1_np(ATP, Vmax, Katp)
   with Vmax = 1.13333 mM per second, Katp = 3 mM
   GO:0016887
5. enolase [ENO1] (biochemical reaction): 2-phosphoglycerate [cell] <=> phosphoenolpyruvate [cell]
   modifiers: ENO1 [cell] (raises the rate), 2-phosphoglycerate [cell], phosphoenolpyruvate [cell]
   rate = cell * rmm1(P2G, PEP, ENO1 * kcat, Kp2g, Kpep, Keq_ENO)
   with kcat = 7.6 per second, Kp2g = 0.043 mM, Kpep = 0.5 mM
   KEGG R00658, EC 4.2.1.11, GO:0004634
6. enolase [ENO2] (biochemical reaction): 2-phosphoglycerate [cell] <=> phosphoenolpyruvate [cell]
   modifiers: ENO2 [cell] (raises the rate), 2-phosphoglycerate [cell], phosphoenolpyruvate [cell]
   rate = cell * rmm1(P2G, PEP, ENO2 * kcat, Kp2g, Kpep, Keq_ENO)
   with kcat = 19.87 per second, Kp2g = 0.104 mM, Kpep = 0.5 mM
   KEGG R00658, EC 4.2.1.11, GO:0004634
7. fructosebisphosphate aldolase (biochemical reaction): fructose 1,6-bisphosphate [cell] <=> dihydroxyacetone phosphate [cell] + glyceraldehyde 3-phosphate [cell]
   modifiers: FBA1 [cell] (raises the rate), fructose 1,6-bisphosphate [cell], dihydroxyacetone phosphate [cell], glyceraldehyde 3-phosphate [cell]
   rate = cell * rmm_ub(F16bP, DHAP, GAP, FBA1 * kcat, Kf16bp, Kdhap, Kgap, Kigap, Keq)
   with kcat = 4.139 per second, Kf16bp = 0.4507 mM, Keq = 0.069 mM, Kdhap = 2 mM, Kgap = 2.4 mM, Kigap = 10 mM
   KEGG R01068, EC 4.1.2.13, GO:0004332
8. glycerol 3-phosphate dehydrogenase (biochemical reaction): dihydroxyacetone phosphate [cell] + NADH [cell] <=> glycerol 3-phosphate [cell] + NAD [cell]
   modifiers: ADP [cell] (lowers the rate), ATP [cell] (lowers the rate), fructose 1,6-bisphosphate [cell] (lowers the rate), GPD1 [cell], GPD2 [cell], dihydroxyacetone phosphate [cell], NADH [cell], glycerol 3-phosphate [cell], NAD [cell]
   rate = cell * rmm2_3i(DHAP, NADH, G3P, NAD, F16bP, ATP, ADP, Vmax, Kdhap, Knadh, Kg3p, Knad, Kfbp, Katp, Kadp, Keq)
   with Vmax = 0.783333 mM per second, Knadh = 0.023 mM, Kdhap = 0.54 mM, Keq = 10000, Kfbp = 4.8 mM, Katp = 0.73 mM, Kadp = 2 mM, Knad = 0.93 mM, Kg3p = 1.2 mM
   EC 1.1.1.94, KEGG R00842
9. phosphoglyceromutase (biochemical reaction): 3-phosphoglycerate [cell] <=> 2-phosphoglycerate [cell]
   modifiers: GPM1 [cell] (raises the rate), 3-phosphoglycerate [cell], 2-phosphoglycerate [cell]
   rate = cell * rmm1(P3G, P2G, GPM1 * kcat, Kp3g, Kp2g, Keq)
   with kcat = 400 per second, Kp3g = 1.2 mM, Keq = 0.19, Kp2g = 1.41 mM
   EC 5.4.2.1, GO:0004619, KEGG R01518
10. glycerol 3-phosphatase (biochemical reaction): glycerol 3-phosphate [cell] => glycerol [cell]
   modifiers: HOR2 [cell], RHR2 [cell], glycerol 3-phosphate [cell]
   rate = cell * imm1_np(G3P, Vmax, Kg3p)
   with Vmax = 0.883333 mM per second, Kg3p = 3.5 mM
   EC 3.1.3.21, KEGG R00841
11. hexokinase [GLK1] (biochemical reaction): glucose [cell] + ATP [cell] <=> glucose 6-phosphate [cell] + ADP [cell]
   modifiers: GLK1 [cell] (raises the rate), glucose [cell], ATP [cell], glucose 6-phosphate [cell], ADP [cell]
   rate = cell * rmm2(GLC, ATP, G6P, ADP, GLK1 * kcat, Kglc, Katp, Kg6p, Kadp, Keq_HXK)
   with kcat = 0.0721 per second, Kglc = 0.0106 mM, Katp = 0.865 mM, Kg6p = 30 mM, Kadp = 0.23 mM
   KEGG R02848, EC 2.7.1.1, GO:0004396
12. hexokinase [HXK1] (biochemical reaction): glucose [cell] + ATP [cell] <=> glucose 6-phosphate [cell] + ADP [cell]
   modifiers: HXK1 [cell] (raises the rate), trehalose 6-phosphate [cell] (lowers the rate), glucose [cell], ATP [cell], glucose 6-phosphate [cell], ADP [cell]
   rate = cell * hxk_t6p(GLC, ATP, G6P, ADP, T6P, HXK1 * kcat, Kglc, Katp, Kg6p, Kadp, Kit6p, Keq_HXK)
   with kcat = 10.2 per second, Kglc = 0.15 mM, Katp = 0.293 mM, Kg6p = 30 mM, Kadp = 0.23 mM, Kit6p = 0.2 mM
   KEGG R02848, EC 2.7.1.1, GO:0004396
13. hexokinase [HXK2] (biochemical reaction): glucose [cell] + ATP [cell] <=> glucose 6-phosphate [cell] + ADP [cell]
   modifiers: HXK2 [cell] (raises the rate), trehalose 6-phosphate [cell] (lowers the rate), glucose [cell], ATP [cell], glucose 6-phosphate [cell], ADP [cell]
   rate = cell * hxk_t6p(GLC, ATP, G6P, ADP, T6P, HXK2 * kcat, Kglc, Katp, Kg6p, Kadp, Kit6p, Keq_HXK)
   with kcat = 63.1 per second, Kglc = 0.2 mM, Katp = 0.195 mM, Kg6p = 30 mM, Kadp = 0.23 mM, Kit6p = 0.04 mM
   KEGG R02848, EC 2.7.1.1, GO:0004396
14. pyruvate decarboxylase [PDC1] (biochemical reaction): pyruvate [cell] => acetaldehyde [cell]
   modifiers: PDC1 [cell] (raises the rate), pyruvate [cell]
   rate = cell * imm1_np(PYR, PDC1 * kcat, Kpyr)
   with kcat = 12.14 per second, Kpyr = 8.5 mM
   KEGG R00636, EC 4.1.1.1, GO:0004737
15. pyruvate decarboxylase [PDC5] (biochemical reaction): pyruvate [cell] => acetaldehyde [cell]
   modifiers: PDC5 [cell] (raises the rate), pyruvate [cell]
   rate = cell * imm1_np(PYR, PDC5 * kcat, Kpyr)
   with kcat = 10.32 per second, Kpyr = 7.08 mM
   KEGG R00636, EC 4.1.1.1, GO:0004737
16. pyruvate decarboxylase [PDC6] (biochemical reaction): pyruvate [cell] => acetaldehyde [cell]
   modifiers: PDC6 [cell] (raises the rate), pyruvate [cell]
   rate = cell * imm1_np(PYR, PDC6 * kcat, Kpyr)
   with kcat = 9.21 per second, Kpyr = 2.92 mM
   KEGG R00636, EC 4.1.1.1, GO:0004737
17. phosphofructokinase (biochemical reaction): ATP [cell] + fructose 6-phosphate [cell] => ADP [cell] + fructose 1,6-bisphosphate [cell]
   modifiers: AMP [cell] (raises the rate), fructose 2,6-bisphosphate [cell] (raises the rate), PFK1 [cell], PFK2 [cell], fructose 6-phosphate [cell], ATP [cell], fructose 1,6-bisphosphate [cell], ADP [cell]
   rate = cell * pfk_keq(F6P, ATP, F16bP, ADP, AMP, F26bP, min(PFK1, PFK2) * kcat, gR, Kf6p, Katp, L0, Ciatp, Kiatp, Camp, Kamp, Cf26, Kf26, Cf16, Kf16, Catp, Kadp, Keq)
   with kcat = 209.6 per second, gR = 5.12, Kf6p = 0.1 mM, Katp = 0.71 mM, L0 = 0.66, Ciatp = 100, Kiatp = 0.65 mM, Camp = 0.0845, Kamp = 0.0995 mM, Cf26 = 0.0174, Kf26 = 0.000682 mM, Cf16 = 0.397, Kf16 = 0.111 mM, Catp = 3, Kadp = 1 mM, Keq = 800
   EC 2.7.1.11, GO:0003872, KEGG R00756
18. phosphoglucose isomerase (biochemical reaction): glucose 6-phosphate [cell] <=> fructose 6-phosphate [cell]
   modifiers: PGI1 [cell] (raises the rate), glucose 6-phosphate [cell], fructose 6-phosphate [cell]
   rate = cell * rmm1(G6P, F6P, PGI1 * kcat, Kg6p, Kf6p, Keq)
   with kcat = 487.36 per second, Kg6p = 1.0257 mM, Keq = 0.29, Kf6p = 0.307 mM
   KEGG R00771, EC 5.3.1.9, GO:0004347
19. 3-phosphoglycerate kinase (biochemical reaction): ADP [cell] + 1,3-bisphosphoglycerate [cell] <=> ATP [cell] + 3-phosphoglycerate [cell]
   modifiers: PGK1 [cell] (raises the rate), 1,3-bisphosphoglycerate [cell], ADP [cell], 3-phosphoglycerate [cell], ATP [cell]
   rate = cell * pgk_fun(BPG, ADP, P3G, ATP, PGK1 * kcat, Kbpg, Kadp, Kp3g, Katp, Keq, nHadp)
   with kcat = 58.6 per second, Keq = 3200, Kp3g = 4.58 mM, Katp = 1.99 mM, Kbpg = 0.003 mM, Kadp = 0.2 mM, nHadp = 2
   KEGG R01512, EC 2.7.2.3, GO:0004618
20. phosphoglucomutase (biochemical reaction): glucose 6-phosphate [cell] <=> glucose 1-phosphate [cell]
   modifiers: PGM1 [cell], PGM2 [cell], glucose 6-phosphate [cell], glucose 1-phosphate [cell]
   rate = rescale_TRH * cell * rmm1(G6P, G1P, Vmax, Kg6p, Kg1p, Keq)
   with Vmax = 0.00590833 mM per second, Kg6p = 0.05 mM, Kg1p = 0.023 mM, Keq = 0.1667
   EC 5.4.2.2
21. pyruvate kinase (biochemical reaction): ADP [cell] + phosphoenolpyruvate [cell] <=> ATP [cell] + pyruvate [cell]
   modifiers: CDC19 [cell], PYK2 [cell], phosphoenolpyruvate [cell], ADP [cell], pyruvate [cell], ATP [cell]
   rate = cell * rmm2(PEP, ADP, PYR, ATP, Vmax, Kpep, Kadp, Kpyr, Katp, Keq)
   with Vmax = 16.6667 mM per second, Kpep = 0.14 mM, Kadp = 0.53 mM, Keq = 6500, Kpyr = 21 mM, Katp = 1.5 mM
   KEGG R00200, EC 2.7.1.40, GO:0004743
22. glyceraldehyde phosphate dehydrogenase [TDH1] (biochemical reaction): glyceraldehyde 3-phosphate [cell] + NAD [cell] <=> 1,3-bisphosphoglycerate [cell] + NADH [cell]
   modifiers: TDH1 [cell] (raises the rate), glyceraldehyde 3-phosphate [cell], NAD [cell], 1,3-bisphosphoglycerate [cell], NADH [cell]
   rate = cell * rmm2(GAP, NAD, BPG, NADH, TDH1 * kcat, Kgap, Knad, Kbpg, Knadh, Keq_TDH)
   with kcat = 19.12 per second, Kgap = 0.495 mM, Knad = 0.09 mM, Kbpg = 0.0098 mM, Knadh = 0.06 mM
   KEGG R01061, EC 1.2.1.12, GO:0004365
23. glyceraldehyde phosphate dehydrogenase [TDH2] (biochemical reaction): glyceraldehyde 3-phosphate [cell] + NAD [cell] <=> 1,3-bisphosphoglycerate [cell] + NADH [cell]
   modifiers: TDH2 [cell] (raises the rate), glyceraldehyde 3-phosphate [cell], NAD [cell], 1,3-bisphosphoglycerate [cell], NADH [cell]
   rate = cell * rmm2(GAP, NAD, BPG, NADH, TDH2 * kcat, Kgap, Knad, Kbpg, Knadh, Keq_TDH)
   with kcat = 8.633 per second, Kgap = 0.77 mM, Knad = 0.09 mM, Kbpg = 0.0098 mM, Knadh = 0.06 mM
   KEGG R01061, EC 1.2.1.12, GO:0004365
24. glyceraldehyde phosphate dehydrogenase [TDH3] (biochemical reaction): glyceraldehyde 3-phosphate [cell] + NAD [cell] <=> 1,3-bisphosphoglycerate [cell] + NADH [cell]
   modifiers: TDH3 [cell] (raises the rate), glyceraldehyde 3-phosphate [cell], NAD [cell], 1,3-bisphosphoglycerate [cell], NADH [cell]
   rate = cell * rmm2(GAP, NAD, BPG, NADH, TDH3 * kcat, Kgap, Knad, Kbpg, Knadh, Keq_TDH)
   with kcat = 18.162 per second, Kgap = 0.423 mM, Knad = 0.09 mM, Kbpg = 0.909 mM, Knadh = 0.06 mM
   KEGG R01061, EC 1.2.1.12, GO:0004365
25. triosephosphate isomerase (biochemical reaction): dihydroxyacetone phosphate [cell] <=> glyceraldehyde 3-phosphate [cell]
   modifiers: TPI1 [cell], dihydroxyacetone phosphate [cell], glyceraldehyde 3-phosphate [cell]
   rate = cell * rma(DHAP, GAP, k, Keq)
   with k = 7500 per second, Keq = 0.045
   KEGG R01015, EC 5.3.1.1, GO:0004807
26. T6P phosphatase (biochemical reaction): trehalose 6-phosphate [cell] => trehalose [cell]
   modifiers: TPS1 [cell], TPS2 [cell], trehalose 6-phosphate [cell]
   rate = rescale_TRH * cell * imm1_np(T6P, Vmax, Kt6p)
   with Vmax = 0.108333 mM per second, Kt6p = 0.5 mM
   EC 3.1.3.12
27. T6P synthase (biochemical reaction): glucose 6-phosphate [cell] + UDP glucose [cell] => trehalose 6-phosphate [cell] + UDP [cell]
   modifiers: TPS1 [cell], TPS2 [cell], glucose 6-phosphate [cell], UDP glucose [cell]
   rate = rescale_TRH * cell * imm2_np(G6P, UDG, Vmax, Kg6p, Kudg)
   with Vmax = 0.02285 mM per second, Kg6p = 3.8 mM, Kudg = 0.886 mM
   EC 2.4.1.15
28. UDP glucose phosphorylase (biochemical reaction): glucose 1-phosphate [cell] + UTP [cell] => UDP glucose [cell]
   modifiers: UGP1 [cell], UTP [cell], glucose 1-phosphate [cell], UDP glucose [cell]
   rate = rescale_TRH * cell * ugp_fun(UTP, G1P, UDG, Vmax, Kutp, Kiutp, Kg1p, Kiudg)
   with Vmax = 0.613667 mM per second, Kutp = 0.11 mM, Kiutp = 0.11 mM, Kg1p = 0.32 mM, Kiudg = 0.0035 mM
   EC 2.7.7.9
29. acetate branch (biochemical reaction): acetaldehyde [cell] + NAD [cell] => acetate [cell] + NADH [cell]
   modifiers: acetaldehyde [cell], NAD [cell]
   rate = cell * ima(AcAld * NAD, k)
   with k = 0.0055434 per mM per second
   GO:0006105
30. succinate branch (biochemical reaction): pyruvate [cell] + 3 NAD [cell] => 0.75 succinate [cell] + 3 NADH [cell]
   modifiers: pyruvate [cell], NAD [cell]
   rate = cell * ima(PYR * NAD, k)
   with k = 0.00549664 per mM per second
   GO:0006105
31. UDP to UTP pseudoreaction (biochemical reaction): UDP [cell] + ATP [cell] => UTP [cell] + ADP [cell]
   modifiers: UDP [cell], ATP [cell]
   rate = rescale_TRH * cell * ima(UDP * ATP, k)
   with k = 0.00345027 per mM per second
32. glucose transport (transport): glucose [extracellular] <=> glucose [cell]
   modifiers: glucose [extracellular], glucose [cell]
   rate = cell * fd(GLCx, GLC, Vmax, Kglc, Ki)
   with Vmax = 3.35 mM per second, Kglc = 0.9 mM, Ki = 0.91
   GO:0015758

Rules and equations
- AMP = max(sum_AXP - ATP - ADP, 0)
- NADH = max(sum_NAD - NAD, 0)
- UDG = max(sum_UXP - UTP - UDP, 0)
- energy_charge = (ATP + ADP / 2) / sum_AXP
- fit_conc = sqrt(((1 - DHAP * volume * NA / 3496987)^2 + (1 - F16bP * volume * NA / 13800392)^2 + (1 - F6P * volume * NA / 708930)^2 + (1 - G6P * volume * NA / 2326001)^2 + (1 - GAP * volume * NA / 951170)^2 + (1 - GLC * volume * NA / 18909525)^2 + (1 - PEP * volume * NA / 1836769)^2 + (1 - PYR * volume * NA / 6348755)^2 + (1 - sum_PXG * volume * NA / 1618640)^2) / 9)
- sum_PXG = P2G + P3G

Functions
- fd(S, P, V, K, Ki) = V * (S - P) / K / (1 + S / K + P / K + Ki * S / K * P / K)
- rmm2(S1, S2, P1, P2, V, KS1, KS2, KP1, KP2, Keq) = V * (S1 * S2 / (KS1 * KS2) - P1 * P2 / (KS1 * KS2 * Keq)) / ((1 + S1 / KS1 + P1 / KP1) * (1 + S2 / KS2 + P2 / KP2))
- rmm1(S, P, V, KS, KP, Keq) = V * (S / KS - P / (KS * Keq)) / (1 + S / KS + P / KP)
- rmm_ub(S, P1, P2, V, KS, KP1, KP2, KiP2, Keq) = V * (S / KS - P1 * P2 / (KS * Keq)) / (1 + S / KS + P1 / KP1 + P2 / KP2 + S * P2 / (KS * KiP2) + P1 * P2 / (KP1 * KP2))
- rma(S, P, k, Keq) = k * (S - P / Keq)
- hill(S, Vmax, KS, nH) = Vmax * (S / KS)^nH / (1 + (S / KS)^nH)
- rmm_bb(S1, S2, P1, P2, V, KS1, KiS1, KS2, KiS2, KP1, KiP1, KP2, KiP2, Keq) = V * (S1 * S2 / (KS1 * KiS2) - P1 * P2 / (KS1 * KiS2 * Keq)) / (1 + S2 / KiS2 + S1 * KS2 / (KiS2 * KS1) + P1 * KP2 / (KiP2 * KP1) + P2 / KiP2 + S1 * S2 / (KiS2 * KS1) + S2 * P1 * KP2 / (KiS2 * KiP2 * KP1) + S1 * P2 * KS2 / (KiS2 * KiP2 * KS1) + P1 * P2 / (KP1 * KiP2) + S1 * S2 * P1 / (KiS2 * KiP1 * KS1) + S1 * P1 * P2 / (KiS1 * KiP2 * KP1))
- ima(S, k) = k * S
- pfk_keq(F6P, ATP, F16bP, ADP, AMP, F26bP, Vmax, gR, Kf6p, Katp, L0, Ciatp, Kiatp, Camp, Kamp, Cf26, Kf26, Cf16, Kf16, Catp, Kadp, Keq) = Vmax * gR * F6P / Kf6p * ATP / Katp * (1 - F16bP * ADP / (F6P * ATP) / Keq) * (1 + F6P / Kf6p + ATP / Katp + gR * F6P / Kf6p * ATP / Katp + F16bP / Kf16 + ADP / Kadp + gR * F16bP / Kf16 * ADP / Kadp) / ((1 + F6P / Kf6p + ATP / Katp + gR * F6P / Kf6p * ATP / Katp + F16bP / Kf16 + ADP / Kadp + gR * F16bP / Kf16 * ADP / Kadp)^2 + L0 * ((1 + Ciatp * ATP / Kiatp) / (1 + ATP / Kiatp))^2 * ((1 + Camp * AMP / Kamp) / (1 + AMP / Kamp))^2 * ((1 + Cf26 * F26bP / Kf26 + Cf16 * F16bP / Kf16) / (1 + F26bP / Kf26 + F16bP / Kf16))^2 * (1 + Catp * ATP / Katp)^2)
- max(a, b) = (a + b + abs(a - b)) / 2
- imm1_np(S, V, KS) = V * S / KS / (1 + S / KS)
- rmm2_3i(S1, S2, P1, P2, i1, i2, i3, V, KS1, KS2, KP1, KP2, Ki1, Ki2, Ki3, Keq) = V / (KS1 * KS2) * (S1 * S2 - P1 * P2 / Keq) / ((1 + i1 / Ki1 + i2 / Ki2 + i3 / Ki3) * (1 + S1 / KS1 + P1 / KP1) * (1 + S2 / KS2 + P2 / KP2))
- min(a, b) = (a + b - abs(a - b)) / 2
- imm2_np(S1, S2, V, KS1, KS2) = V * S1 * S2 / (KS1 * KS2) / ((1 + S1 / KS1) * (1 + S2 / KS2))
- ugp_fun(UTP, G1P, UDG, Vmax, Kutp, Kiutp, Kg1p, Kiudg) = Vmax * UTP * G1P / (Kutp * Kg1p) / (Kiutp / Kutp + UTP / Kutp + G1P / Kg1p + UTP * G1P / (Kutp * Kg1p) + Kiutp / Kutp * UDG / Kiudg + G1P * UDG / (Kg1p * Kiudg))
- hxk_t6p(S1, S2, P1, P2, I, V, KS1, KS2, KP1, KP2, KI, Keq) = V * (S1 * S2 / (KS1 * KS2) - P1 * P2 / (KS1 * KS2 * Keq)) / ((1 + S1 / KS1 + P1 / KP1 + I / KI) * (1 + S2 / KS2 + P2 / KP2))
- pgk_fun(S1, S2, P1, P2, V, KS1, KS2, KP1, KP2, Keq, nS2) = V * (S2 / KS2)^(nS2 - 1) * (S1 * S2 / (KS1 * KS2) - P1 * P2 / (KS1 * KS2 * Keq)) / ((1 + S1 / KS1 + P1 / KP1) * (1 + (S2 / KS2)^nS2 + P2 / KP2))

Parameters
Keq_ADH = 14492.8; Keq_ENO = 6.7; Keq_HXK = 2000; Keq_TDH = 0.00533413; NA (Avogadro constant) = 6.02214e+20 per mmol; rescale_TRH = 22; sum_AXP = 6.02 mM; sum_NAD = 1.59 mM; sum_UXP = 1.39785 mM; volume = 2e-14 litre

Initial assignments
- ADH1 = 493540 / volume / NA
- ADH5 = 12797 / volume / NA
- ACE = 671469373 / volume / NA
- CDC19 = 6167846 / volume / NA
- DHAP = 3496987 / volume / NA
- EtOH = 668127260 / volume / NA
- ENO1 = 2066714 / volume / NA
- ENO2 = 5945196 / volume / NA
- F16bP = 13800392 / volume / NA
- F6P = 708930 / volume / NA
- FBA1 = 4030000 / volume / NA
- G6P = 2326001 / volume / NA
- GAP = 951170 / volume / NA
- GLC = 18909525 / volume / NA
- GPM1 = 2198082 / volume / NA
- GLK1 = 135760 / volume / NA
- G3P = 825042 / volume / NA
- GPD1 = 20581 / volume / NA
- GPD2 = 2389 / volume / NA
- G1P = 1623715 / volume / NA
- HXK1 = 50528 / volume / NA
- HXK2 = 184673 / volume / NA
- HOR2 = 16481 / volume / NA
- PEP = 1836769 / volume / NA
- PYR = 6348755 / volume / NA
- PDC1 = 3215253 / volume / NA
- PDC5 = 37201 / volume / NA
- PDC6 = 19695 / volume / NA
- PFK1 = 140873 / volume / NA
- PFK2 = 117542 / volume / NA
- PGI1 = 416403 / volume / NA
- PGK1 = 775823 / volume / NA
- PYK2 = 18277 / volume / NA
- PGM1 = 9823 / volume / NA
- PGM2 = 3790 / volume / NA
- RHR2 = 154108 / volume / NA
- TRH = 46334 / volume / NA
- TDH1 = 1056478 / volume / NA
- TDH3 = 12659757 / volume / NA
- TPI1 = 886332 / volume / NA
- TPS1 = 10215 / volume / NA
- TPS2 = 8009 / volume / NA
- UGP1 = 18675 / volume / NA